A drug

[Properties]
Type: Gene therapy product

[Efficacy]
Antineoplastic, Oncolytic virus

[Diseases]
Melanoma

The drug described above: Talimogene laherparepvec (USAN)
KEGG drug D09966
Also called: Talminogene laherparepvec; Imlygic (TN); Oncovex (TN)

[Classification]
Anatomical Therapeutic Chemical (ATC) classification > L ANTINEOPLASTIC AND IMMUNOMODULATING AGENTS > L01 ANTINEOPLASTIC AGENTS > L01X OTHER ANTINEOPLASTIC AGENTS > L01XL Antineoplastic cell and gene therapy > L01XL02 Talimogene laherparepvec
USP drug classification > Antineoplastics > Antineoplastics, Other > Antineoplastics, Miscellaneous > Talimogene Laherparepvec
New drug approvals in the USA [br08319.html] > Cellular and gene therapy products
New drug approvals in Europe [br08329.html] > European public assessment reports (EPAR) authorised medicine
New drug approvals in Europe [br08329.html] > Cellular and gene therapy products
New drug approvals in the USA, Europe and Japan [br08328.html] > Approval dates by FDA, EMA and PMDA

[Comment]
Oncolytic herpes simplex virus type 1 (HSV1) expressing GM-CSF
ATC code: L01XL02
Product: D09966<US>

[Cross-references]
CAS: 1187560-31-1
PubChem: 124490634
